A pathway in Apis cerana.

Steps of the pathway:
- [Alanine and aspartate metabolism] -> L-Aspartate (dashed line)
- L-Citrulline -> N-(L-Arginino)succinate (also taking part, side not shown in the drawing: L-Aspartate; catalysed by ASS)
- N-(L-Arginino)succinate -> Fumarate + Arginine (catalysed by ASL)
- Fumarate -> [Citrate cycle (TCA cycle)] (dashed line)
- [Nitrogen metabolism] -> Carbamoyl (dashed line)
- Carbamoyl -> [Pyrimidine metabolism] (dashed line)
- Carbamoyl -> L-Ornithine + L-Citrulline
- L-Ornithine is linked to Urea (also taking part, side not shown in the drawing: Arginine; catalysed by ARG2)
- Urea is linked to Urea-1-carboxylate (catalysed by 6.3.4.6)
- Urea is linked to CO₂ (catalysed by 3.5.1.5)
- Urea-1-carboxylate is linked to CO₂ (catalysed by 3.5.1.54)
- N2-Acetyl-L-ornithine <-> L-Ornithine (catalysed by 2.3.1.35)
- N2-Acetyl-L-ornithine -> L-Ornithine
- N2-Acetyl-L-ornithine -> L-Ornithine (catalysed by ACY1)
- N2-Acetyl-L-ornithine <=> N-Acetyl-L-glutamate (catalysed by 2.6.1.69)
- N2-Acetyl-L-ornithine <-> N-Acetyl-L-glutamate (catalysed by 2.6.1.11)
- N-Acetyl-L-glutamate is linked to N-Acetyl-L-glutamate (catalysed by 1.2.1.38)
- N-Acetyl-L-glutamate is linked to N-Acetyl-glutamate (catalysed by 2.7.2.8)
- N-Acetyl-glutamate is linked to L-Glutamate
- L-Glutamate -> NH₃ (catalysed by GLUD1)
- L-Glutamate is linked to L-glutamyl (catalysed by ALDH18A1)
- NH₃ -> Carbamoyl (catalysed by rudimentary)
- L-glutamyl is linked to L-Glutamate 5-semialdehyde (catalysed by ALDH18A1)
- L-Glutamate 5-semialdehyde => L-Ornithine (catalysed by OAT; PMID 11465067)
- L-Glutamate 5-semialdehyde modifies (S)-1-Pyrroline-5-carboxylate
- (S)-1-Pyrroline-5-carboxylate modifies L-Glutamate 5-semialdehyde
- (S)-1-Pyrroline-5-carboxylate => L-Proline (catalysed by PYCRL; PMID 11532180)
- L-Proline <-> [Proline metabolism] (dashed line)
- [Arginine metabolism] <-> Arginine
- [D-Arginine and D-Ornithine metabolism] <-> Arginine (dashed line)
- [D-Arginine and D-Ornithine metabolism] <-> L-Ornithine (dashed line)
- [D-Arginine and D-Ornithine metabolism] is linked to Putrescine (catalysed by ODC1)
- Putrescine is linked to Spermidine (catalysed by SRM)
- Spermidine is linked to Spermine (catalysed by SMS)
- [Amino acid metabolism] -> NH₃ (dashed line)
- [Purine metabolism] -> NH₃ (dashed line)
- [Glutamate metabolism] -> L-Glutamate (dashed line)
- Formaldehyde is linked to Sarcosine
- Formaldehyde is linked to Formate (catalysed by 1.2.1.46)
- Sarcosine is linked to Creatine (also taking part, side not shown in the drawing: Urea; catalysed by 3.5.3.3)
- Sarcosine is linked to N-Carbamoylsarcosine (catalysed by 3.5.1.59)
- Creatine is linked to Guanidinoacetate
- Creatine is linked to creatine-P (catalysed by CKM)
- Creatine is linked to Creatinine (catalysed by 3.5.2.10)
- Guanidinoacetate is linked to Phosphoguanidinoacetate (catalysed by 2.7.3.1)
- Guanidinoacetate is linked to Arginine
- N-Carbamoylsarcosine is linked to N-Methylhydantoin (catalysed by 3.5.2.14)
- N-Methylhydantoin is linked to Creatinine (catalysed by 3.5.4.21)

Also drawn, without a connecting line: 3.5.1.16

Gene products (3): arg, LOC107997918, rudimentary

Small molecules: L-Glutamate, L-Glutamate 5-semialdehyde, Phosphoguanidinoacetate, L-Aspartate, NH₃, Urea, Putrescine, L-Ornithine, Urea-1-carboxylate, N-(L-Arginino)succinate, Creatine, L-Proline, L-glutamyl, L-Citrulline, Arginine, Guanidinoacetate, N2-Acetyl-L-ornithine, Formaldehyde, Sarcosine, Spermidine, N-Acetyl-L-glutamate, Spermine, Creatinine, Carbamoyl, N-Methylhydantoin, Formate, creatine-P, N-Acetyl-glutamate, N-Carbamoylsarcosine, CO₂, (S)-1-Pyrroline-5-carboxylate, Fumarate

Pathway name: Urea cycle and metabolism of amino groups
Organism: Apis cerana. WikiPathways WP5629.
Classified as: urea cycle pathway

The urea cycle (also known as the ornithine cycle) is a cycle of biochemical reactions that produces urea ((NH₂)₂CO) from ammonia (NH₃). This cycle occurs in ureotelic organisms. The urea cycle converts highly toxic ammonia to urea for excretion. This cycle was the first metabolic cycle to be discovered (Hans Krebs and Kurt Henseleit, 1932), five years before the discovery of the TCA cycle. The urea cycle takes place primarily in the liver and, to a lesser extent, in the kidneys. 
Amino acid catabolism results in waste ammonia. All animals need a way to excrete this product. Most aquatic organisms, or ammonotelic organisms, excrete ammonia without converting it. Ammonia is toxic, but upon excretion from aquatic species, it is diluted by the water outside the organism. Organisms that cannot easily and safely remove nitrogen as ammonia convert it to a less toxic substance such as urea or uric acid. The urea cycle mainly occurs in the liver. The urea produced by the liver is then released into the bloodstream where it travels to the kidneys and is ultimately excreted in urine. In species including birds and most insects, the ammonia is converted into uric acid or its urate salt, which is excreted in solid form.
Source description: Wikipedia

The original pathway (wp:WP497) was lifted into Apis cerana.

Linked pathways: Amino acid metabolism; Arginine metabolism; Proline metabolism; Glutamate metabolism; D-Arginine and D-Ornithine metabolism; Alanine and aspartate metabolism; Citrate cycle (TCA cycle); Pyrimidine metabolism; Nitrogen metabolism; Purine metabolism
Notes on components:
- L-Glutamate 5-semialdehyde: tautomer of (S)-1-Pyrroline-5-carboxylate
- creatine-P: Phosphocreatine
- (S)-1-Pyrroline-5-carboxylate: Tautomer of L-glutamate 5-semialdehyde
References:
- Dahlman, Douglas L. et al. (1986) Possible mechanisms for adverse effects of L-canavanine on insects. ACS Publications. DOI 10.1021/bk-1986-0296.ch010
- Deuschle K et al. (2001) A nuclear gene encoding mitochondrial Delta-pyrroline-5-carboxylate dehydrogenase and its potential role in protection from proline toxicity. Plant J. PMID 11532180
- Seiler N (2000) Ornithine aminotransferase, a potential target for the treatment of hyperammonemias. Curr Drug Targets. PMID 11465067
- Kakeru Yokoi et al. (2025) Comprehensive expression data for two honey bee species, Apis mellifera and Apis cerana japonica Scientific Data. DOI 10.1038/s41597-025-05279-z